MNXR169511: reaction in the MetaNetX namespace

Reaction: L-cysteinyl-[PqsD protein] (MNXM1090508) + anthraniloyl-CoA (MNXM1182) = S-anthraniloyl-L-cysteinyl-[PqsD protein] (MNXM1090509) + CoA (MNXM727276)
Not balanced or not checked.
Compounds:
- L-cysteinyl-[PqsD protein] (MNXM1090508; rheaG:12688)
- anthraniloyl-CoA (MNXM1182; chebi:57331), C28H37N8O17P3S, charge -4, SMILES CC(C)(COP(=O)([O-])OP(=O)([O-])OC[C@H]1O[C@@H](N2C=NC3=C2N=CN=C3N)[C@H](O)[C@@H]1OP(=O)([O-])[O-])[C@@H](O)C(=O)NCCC(=O)NCCSC(=O)C1=CC=CC=C1N
- S-anthraniloyl-L-cysteinyl-[PqsD protein] (MNXM1090509; rheaG:12689)
- CoA (MNXM727276; chebi:57287), C21H32N7O16P3S, charge -4, SMILES CC(C)(COP(=O)([O-])OP(=O)([O-])OC[C@H]1O[C@@H](N2C=NC3=C2N=CN=C3N)[C@H](O)[C@@H]1OP(=O)([O-])[O-])[C@@H](O)C(=O)NCCC(=O)NCCS

The same reaction in each source database:
- Rhea 50476: L-cysteinyl-[PqsD protein] + anthraniloyl-CoA = S-anthraniloyl-L-cysteinyl-[PqsD protein] + CoA
